Irr regulon
Roseovarius sp. 217, RegPrecise 3

Biological process: Iron homeostasis
Effector: Heme
Regulator family: FUR
Regulator locus tag: ROS217_15500
Regulog: Irr - Rhodobacterales
Regulator type: Transcription factor
Regulation mode: repressor
Size: 13 genes in 4 operons
Method: comparative genomics reconstruction; positions are relative to the first gene's start codon

Regulated operons:
Operon iscR-sufS-sufB-PF01906-ROS217_20522-sufC-sufD-PF04893-PF04893-sufS2
  Site: ACCTTAGAACTGTTCTAAATT at -100 (score 6)
  iscR (ROS217_20542): Iron-sulfur cluster regulator IscR
  sufS (ROS217_20537): Cysteine desulfurase (EC 2.8.1.7)
  sufB (ROS217_20532): Iron-sulfur assembly protein SufB
  PF01906 (ROS217_20527): hypothetical protein
  ROS217_20522: hypothetical protein
  sufC (ROS217_20517): Iron-sulfur cluster assembly ATPase protein SufC
  sufD (ROS217_20512): Iron-sulfur cluster assembly protein SufD
  PF04893 (ROS217_20507): hypothetical protein
  PF04893 (ROS217_20502): hypothetical protein
  sufS2 (ROS217_20497): Cysteine desulfurase (EC 2.8.1.7), SufS subfamily
Operon fssA
  Site: ATCTTAGAATGGTTCTAAACC at -76 (score 5.8)
  fssA (ROS217_10487): putative nifU-like iron-sulphur cluster scaffold protein
Operon mbfA
  Site: AGTTTAGAATTATTCTAAAAG at -30 (score 6.3)
  mbfA (ROS217_11126): membrane-bound ferritin
Operon ccpA
  Site: GATTTAGAATGGTTCCAAACG at -75 (score 5.5)
  ccpA (ROS217_11501): Cytochrome c551 peroxidase (EC 1.11.1.5)
